MNXR121739: RXN-4704.c

Reaction: biochanin A 7-O-beta-D-glucoside 6''-O-malonate (MNXM1369210) + H2O (WATER) = biochanin A 7-O-beta-D-glucoside (MNXM1371469) + H(+) (MNXM1) + malonate (MNXM730881)
Mass and charge balanced.
Compounds:
- biochanin A 7-O-beta-D-glucoside 6''-O-malonate (MNXM1369210; chebi:77876), C25H22O13, charge -2, SMILES COC1=CC=C(C2=COC3=CC(O[C@@H]4O[C@H](COC(=O)CC(=O)[O-])[C@@H](O)[C@H](O)[C@H]4O)=CC([O-])=C3C2=O)C=C1
- H2O (WATER; mnx:WATER), H2O, charge 0, SMILES [H]O[H]
- biochanin A 7-O-beta-D-glucoside (MNXM1371469; chebi:77804), C22H21O10, charge -1, SMILES COC1=CC=C(C2=COC3=CC(O[C@@H]4O[C@H](CO)[C@@H](O)[C@H](O)[C@H]4O)=CC([O-])=C3C2=O)C=C1
- H(+) (MNXM1; mnx:PROTON), H, charge 1, SMILES [H+]
- malonate (MNXM730881; chebi:15792), C3H2O4, charge -2, SMILES O=C([O-])CC(=O)[O-]

The same reaction in each source database:
- MetaCyc RXN-4704: biochanin A-7-O-glucoside-6''-malonate + H2O => biochanin A-7-O-glucoside + H+ + malonate
- ModelSEED rxn23974 (RXN-4704.c): H2O + Biochanin A 7-O-(6-O-malonyl-beta-D-glucoside) = H+ + Malonate + Biochanin A-beta-D-glucoside
